Colforsin
Papio, Comparative Toxicogenomics Database, MeSH D005576

Interactions in context:
- Colforsin inhibits the reaction [F2 protein results in increased expression of SERPINE1 protein] (PMID 9579636)
